Caption: Schematic pathway diagram of glycolytic, mevalonate, non-mevalonate and monoterpenoid biosynthesis. The tables show abundance of the metabolites calculated from the % total ion count for data from MALDI-ToF analysis (polar phase analysed in negative ionisation mode). * indicates statistically significant changes in % differences of the total ion count relative to treatment. The % bar scale shows increase or decrease in abundance of %TIC. Red boxes around specific secondary metabolites indicate identification using tandem MS against an analytical standard. Each point in the table for each metabolite represents a pooled replicate per plant across the four treatments.
Paper: The Regulation of Plant Secondary Metabolism in Response to Abiotic Stress: Interactions Between Heat Shock and Elevated CO2 . Nichola Austen, et al. Front Plant Sci. 2019;10:1463. PMC6868642, F6
Pathway figure: Schematic pathway diagram of glycolytic, mevalonate, non-mevalonate and monoterpenoid biosynthesis
